TRAF2: innate immunity interactions
Curated in InnateDB. Organism: Homo sapiens.

- AES interacts with TRAF2 (physical association). two hybrid, PMID 25416956
- APEX1 physically interacts with TRAF2 (physical interaction). pull down, kidney cell line, PMID 17599408; coimmunoprecipitation, lymphocyte, Burkitt lymphoma cell line, PMID 17599408
- AQP1 interacts with TRAF2 (physical association). two hybrid, PMID 25416956
- BIRC2 physically interacts with TRAF2 (physical interaction). anti tag coimmunoprecipitation, kidney cell line, PMID 16891304; anti tag coimmunoprecipitation, kidney cell line, PMID 16263936; pull down, PMID 16282325; two hybrid, PMID 16189514; pull down, PMID 9384571; pull down, PMID 11907583; enzymatic study, PMID 11907583; two hybrid, PMID 8643514; affinity chromatography technology, PMID 11907583; two hybrid, PMID 8548810; pull down, PMID 20447407; pull down, PMID 23007157; two hybrid, PMID 21988832; pull down, PMID 24276241
- BIRC3 physically interacts with TRAF2 (physical interaction). anti tag coimmunoprecipitation, kidney cell line, PMID 16891304; x-ray crystallography, PMID 20385093; anti tag coimmunoprecipitation, epithelial cell, embryonic kidney cell line, PMID 20385093; pull down, PMID 16282325; pull down, PMID 9384571; pull down, PMID 11907583; two hybrid, PMID 8643514; affinity chromatography technology, PMID 11907583; pull down, PMID 20385093; two hybrid, PMID 8548810; two hybrid, PMID 21988832
- CASP8 physically interacts with TRAF2 (physical interaction). coimmunoprecipitation, monocyte, histiocytic lymphoma cell, PMID 17047155
- CD40 physically interacts with TRAF2 (physical interaction). gst pull down, PMID 16282325; coimmunoprecipitation, epithelial cell, mammary gland, PMID 12637493; gst pull down, PMID 8855313; affinity chromatography technology, fibroblast, kidney cell line, PMID 9168896; two hybrid, PMID 9020361; pull down, PMID 9990007; coimmunoprecipitation, PMID 10352240; fluorescent resonance energy transfer, PMID 20449947
- CFLAR physically interacts with TRAF2 (physical interaction). anti tag coimmunoprecipitation, kidney tumor cell line, PMID 15024054
- COPS5 physically interacts with TRAF2 (physical interaction). coimmunoprecipitation, fibroblast, PMID 16936264
- Complex of 11 interactors (physical association). anti tag coimmunoprecipitation, epithelial cell, embryonic kidney cell line, PMID 21903422
- Complex of 22 interactors (physical association). anti tag coimmunoprecipitation, epithelial cell, embryonic kidney cell line, PMID 21903422
- Complex of 3 interactors (physical association). anti bait coimmunoprecipitation, fibroblast, embryonic kidney cell line, PMID 24323043
- Complex of 3 interactors (physical association). anti tag coimmunoprecipitation, epithelial cell, embryonic kidney cell line, PMID 21903422
- Complex of 3 interactors (physical association). anti tag coimmunoprecipitation, kidney cell line, PMID 15899873
- Complex of 3 interactors (physical association). fluorescent resonance energy transfer, epithelial cell, cervical cancer cell line, PMID 15383523
- Complex of 3 interactors (physical association). pull down, epithelial cell, cervical cancer cell line, PMID 21653699
- Complex of 4 interactors (physical association). anti bait coimmunoprecipitation, epithelial cell, lung cancer cell line, PMID 22421964
- Complex of 4 interactors (physical association). anti bait coimmunoprecipitation, lymphocyte, B-lymphoblastoid cell line, PMID 15485634
- Complex of 4 interactors (physical association). coimmunoprecipitation, kidney cell line, PMID 14633987
- Complex of 4 interactors (physical association). x-ray crystallography, PMID 20385093
- Complex of 5 interactors (physical association). anti tag coimmunoprecipitation, epithelial cell, connective tissue, PMID 12887920
- Complex of 5 interactors (physical association). anti tag coimmunoprecipitation, epithelial cell, embryonic kidney cell line, PMID 21903422
- Complex of 6 interactors (physical association). anti tag coimmunoprecipitation, epithelial cell, connective tissue, PMID 12887920
- Complex of 6 interactors (physical association). anti tag coimmunoprecipitation, epithelial cell, embryonic kidney cell line, PMID 21903422
- Complex of 6 interactors (physical association). anti tag coimmunoprecipitation, monocyte, histiocytic lymphoma cell, PMID 12571250
- Complex of 7 interactors (physical association). anti tag coimmunoprecipitation, epithelial cell, embryonic kidney cell line, PMID 21903422
- Complex of 8 interactors (physical association). anti bait coimmunoprecipitation, epithelial cell, lung cancer cell line, PMID 22421964
- DAB2IP physically interacts with TRAF2 (physical interaction). coimmunoprecipitation, endothelial cell, EAhy 926 cell, PMID 15310755
- EIF4G1 physically interacts with TRAF2 (physical interaction). gst pull down, kidney cell line, PMID 15743837; coimmunoprecipitation, epithelial cell, cervical cancer cell line, PMID 15743837; pull down, PMID 15743837; two hybrid, PMID 15743837
- GCKR physically interacts with TRAF2 (physical interaction). gst pull down, kidney cell line, PMID 12591926; pull down, PMID 12591926
- IFIT3 interacts with TRAF2 (physical association). anti tag coimmunoprecipitation, epithelial cell, embryonic kidney cell line, PMID 21813773
- IFNAR1 physically interacts with TRAF2 (physical interaction). coimmunoprecipitation, lymphocyte, Burkitt lymphoma cell line, PMID 18362156; anti tag coimmunoprecipitation, lymphocyte, Burkitt lymphoma cell line, PMID 18362156; pull down, lymphocyte, Burkitt lymphoma cell line, PMID 18362156
- IKBKB physically interacts with TRAF2 (physical interaction). coimmunoprecipitation, T cell, T-lymphocyte cell line, PMID 10795740; pull down, PMID 19150425; pull down, PMID 11359906; pull down, PMID 23007157
- IP6K2 physically interacts with TRAF2 (physical interaction). anti tag coimmunoprecipitation, epithelial cell, ovary adenocarcinoma cell line, PMID 17379600
- LTBR interacts with TRAF2 (physical association). pull down, embryonic kidney cell line, PMID 14517219; coimmunoprecipitation, epithelial cell, cervical cancer cell line, PMID 15743811; anti tag coimmunoprecipitation, embryonic kidney cell line, PMID 12571250; affinity chromatography technology, PMID 20732415; affinity chromatography technology, PMID 20348096
- MAP3K11 interacts with TRAF2 (physical association). anti tag coimmunoprecipitation, epithelial cell, embryonic kidney cell line, PMID 19918265; affinity chromatography technology, PMID 19586614
- MAP3K14 interacts with TRAF2 (physical association). anti tag coimmunoprecipitation, kidney cell line, PMID 15084608; two hybrid, PMID 9020361; pull down, PMID 11278268; coimmunoprecipitation, PMID 9275204
- MAVS interacts with TRAF2 (physical association). two hybrid, PMID 19546225; affinity chromatography technology, PMID 21903422; affinity chromatography technology, PMID 16153868; anti tag coimmunoprecipitation, epithelial cell, cervical cancer cell line, PMID 23951545
- MAVS physically interacts with TRAF2 (physical interaction). anti tag coimmunoprecipitation, kidney cell line, PMID 16153868; anti tag coimmunoprecipitation, kidney cell line, PMID 18207245
- MTOR physically interacts with TRAF2 (physical interaction). tandem affinity purification, kidney cell line, PMID 14743216
- PTPN2 physically interacts with TRAF2 (physical interaction). coimmunoprecipitation, kidney cell line, PMID 15696169; anti tag coimmunoprecipitation, kidney cell line, PMID 15616169
- Phosphorylation of TRAF2 by PRKCD (phosphorylation reaction; PRKCD as enzyme, TRAF2 as enzyme target). protein kinase assay, PMID 19150425
- RIPK1 physically interacts with TRAF2 (physical interaction). anti tag coimmunoprecipitation, kidney cell line, PMID 11479302; coimmunoprecipitation, T cell, T-lymphocyte cell line, PMID 10795740; anti tag coimmunoprecipitation, kidney cell line, PMID 16603398; two hybrid, PMID 9020361; enzymatic study, PMID 20577214; pull down, PMID 23007157; unspecified method, PMID 15258597; coimmunoprecipitation, PMID 8702708
- RIPK2 interacts with TRAF2 (physical association). anti tag coimmunoprecipitation, epithelial cell, embryonic kidney cell line, PMID 21903422; affinity chromatography technology, PMID 21903422; affinity chromatography technology, PMID 9705938; coimmunoprecipitation, PMID 9705938
- RIPK4 physically interacts with TRAF2 (physical interaction; RIPK4 as enzyme). anti tag coimmunoprecipitation, kidney cell line, PMID 12446564
- RNF2 interacts with TRAF2 (physical association). anti bait coimmunoprecipitation, epithelial cell, prostate gland, PMID 24457600; affinity chromatography technology, PMID 24457600
- SH3KBP1 physically interacts with TRAF2 (physical interaction). anti tag coimmunoprecipitation, T cell, T-lymphoblastic leukemia cell line, PMID 15707590
- TAB2 interacts with TRAF2 (physical association). anti tag coimmunoprecipitation, kidney cell line, PMID 19150425; affinity chromatography technology, PMID 14633987; affinity chromatography technology, PMID 10882101; affinity chromatography technology, PMID 19150425; affinity chromatography technology, PMID 17384642
- TAB3 interacts with TRAF2 (physical association). anti tag coimmunoprecipitation, kidney cell line, PMID 19150425; affinity chromatography technology, PMID 14633987
- TAB3 physically interacts with TRAF2 (physical interaction). anti tag coimmunoprecipitation, kidney cell line, PMID 14633987
- TBC1D27 interacts with TRAF2 (physical association). anti bait coimmunoprecipitation, naive B cell, polymorphonuclear cell, PMID 20676093
- TICAM1 interacts with TRAF2 (physical association). two hybrid, PMID 19795416; anti tag coimmunoprecipitation, epithelial cell, embryonic kidney cell line, PMID 20418377; anti tag coimmunoprecipitation, epithelial cell, embryonic kidney cell line, PMID 20047764; affinity chromatography technology, PMID 20047764; affinity chromatography technology, PMID 14982987
- TNFAIP3 interacts with TRAF2 (physical association). affinity chromatography technology, PMID 8692885; affinity chromatography technology, PMID 10544141; affinity chromatography technology, PMID 24008839; anti bait coimmunoprecipitation, mononuclear cell, peripheral blood, PMID 26642243
- TNFRSF10B physically interacts with TRAF2 (physical interaction). gst pull down, T cell, T-lymphocyte cell line, PMID 12721308
- TNFRSF11A interacts with TRAF2 (physical association). anti tag coimmunoprecipitation, epithelial cell, cervical cancer cell line, PMID 9685412; affinity chromatography technology, PMID 9685412; affinity chromatography technology, PMID 10025951; affinity chromatography technology, PMID 9774460
- TNFRSF1A physically interacts with TRAF2 (physical interaction). coimmunoprecipitation, epithelial cell, cervical cancer cell line, PMID 15743837; coimmunoprecipitation, neutrophil, blood, PMID 15115707; gst pull down, T cell, T-lymphocyte cell line, PMID 12721308; coimmunoprecipitation, T cell, T-lymphocyte cell line, PMID 10795740
- TNFRSF1B interacts with TRAF2 (physical association). two hybrid, PMID 8069916; coimmunoprecipitation, epithelial cell, cervical cancer cell line, PMID 15572357; tandem affinity purification, PMID 14743216; affinity chromatography technology, PMID 14743216; affinity chromatography technology, PMID 18671942; affinity chromatography technology, PMID 8702708; affinity chromatography technology, PMID 11907088; affinity chromatography technology, PMID 8069916; affinity chromatography technology, PMID 9168896
- TNFRSF1B physically interacts with TRAF2 (physical interaction). gst pull down, PMID 8855313; affinity chromatography technology, fibroblast, kidney cell line, PMID 9168896; pull down, PMID 9162022; pull down, PMID 7639698; two hybrid, PMID 7639698; pull down, PMID 8710854; coimmunoprecipitation, PMID 8702708; two hybrid, PMID 8548810; two hybrid, PMID 8069916
- TNFRSF8 physically interacts with TRAF2 (physical interaction). gst pull down, fibroblast, kidney cell line, PMID 9168896; anti tag coimmunoprecipitation, kidney cell line, PMID 11971184; coimmunoprecipitation, lymphoma cell line, PMID 15093542; two hybrid, PMID 8662842; gst pull down, PMID 8662842; pull down, PMID 8999898
- TNFRSF9 physically interacts with TRAF2 (physical interaction). anti tag coimmunoprecipitation, kidney cell line, PMID 15941918; two hybrid, PMID 9418902; two hybrid, PMID 9464265; pull down, PMID 9464265
- TNIK physically interacts with TRAF2 (physical interaction). anti tag coimmunoprecipitation, epithelial cell, embryonic kidney cell line, PMID 10521462; anti bait coimmunoprecipitation, PMID 22904686
- TRADD interacts with TRAF2 (physical association). anti tag coimmunoprecipitation, kidney cell line, PMID 18439848; anti tag coimmunoprecipitation, kidney cell line, PMID 11479302; pull down, PMID 10911999; two hybrid, PMID 8565075; two hybrid, PMID 9020361; coimmunoprecipitation, PMID 8702708; coimmunoprecipitation, PMID 12796506
- TRAF2 interacts with ACTN3 (physical association). two hybrid, PMID 25416956
- TRAF2 interacts with CD40 (physical association). coimmunoprecipitation, blood vessel endothelial cell, saphenous vein, PMID 17332487; pull down, epithelial cell, ovary, PMID 9718306; pull down, B cell, B-lymphoblastoid cell line, PMID 9133417; pull down, PMID 10318845; biochemical, PMID 10428814; pull down, B cell, B-lymphoma cell line, PMID 20676093; affinity chromatography technology, PMID 21282461; affinity chromatography technology, PMID 16260598; affinity chromatography technology, PMID 9718306; affinity chromatography technology, PMID 10352240; affinity chromatography technology, PMID 12637493; affinity chromatography technology, PMID 12220533; affinity chromatography technology, PMID 21041727; affinity chromatography technology, PMID 11562359; affinity chromatography technology, PMID 21071692; affinity chromatography technology, PMID 19667091; affinity chromatography technology, PMID 9168896; affinity chromatography technology, PMID 20449947; affinity chromatography technology, PMID 20676093
- TRAF2 interacts with CHUK (physical association). coimmunoprecipitation, kidney cell line, PMID 19150425; anti tag coimmunoprecipitation, kidney cell line, PMID 19150425; fluorescent resonance energy transfer, embryonic fibroblast cell line, PMID 19150425; affinity chromatography technology, PMID 19150425; affinity chromatography technology, PMID 9244310; affinity chromatography technology, PMID 20449947; proximity ligation assay, PMID 25241761
- TRAF2 interacts with Chuk (physical association). anti tag coimmunoprecipitation, embryonic fibroblast cell line, PMID 19150425
- TRAF2 interacts with IKBKB (physical association). coimmunoprecipitation, kidney cell line, PMID 19150425; anti tag coimmunoprecipitation, PMID 19150425; pull down, PMID 19150425; affinity chromatography technology, PMID 18362886; affinity chromatography technology, PMID 19150425; affinity chromatography technology, PMID 20449947; affinity chromatography technology, PMID 23007157; proximity ligation assay, PMID 25241761
- TRAF2 interacts with Ikbkb (physical association). anti tag coimmunoprecipitation, embryonic fibroblast cell line, PMID 19150425; fluorescent resonance energy transfer, embryonic fibroblast cell line, PMID 19150425
- TRAF2 interacts with TNF (physical association). pull down, epithelial cell, cervical cancer cell line, PMID 19287455; affinity chromatography technology, PMID 15485837; affinity chromatography technology, PMID 12887920; affinity chromatography technology, PMID 20005846; affinity chromatography technology, PMID 16603398; affinity chromatography technology, PMID 24980434; pull down, PMID 23955153
- TRAF2 interacts with TNFRSF13B (physical association). pull down, B cell, B-lymphoma cell line, PMID 20676093; anti bait coimmunoprecipitation, B cell, peripheral blood, PMID 20676093; affinity chromatography technology, PMID 10880535; affinity chromatography technology, PMID 20184394; affinity chromatography technology, PMID 20676093
- TRAF2 interacts with TNFRSF1A (physical association). affinity chromatography technology, PMID 8612133; affinity chromatography technology, PMID 8565075; affinity chromatography technology, PMID 8943045; affinity chromatography technology, PMID 22179575; affinity chromatography technology, PMID 19815541; affinity chromatography technology, PMID 20448643; affinity chromatography technology, PMID 20333651; affinity chromatography technology, PMID 11821416; affinity chromatography technology, PMID 15743837; affinity chromatography technology, PMID 18776134; affinity chromatography technology, PMID 16611992; affinity chromatography technology, PMID 18022363; proximity ligation assay, PMID 25241761; affinity chromatography technology, PMID 24735611; anti bait coimmunoprecipitation, mononuclear cell, peripheral blood, PMID 26642243
- TRAF2 interacts with TRAF1 (physical association). two hybrid, PMID 8069916; tandem affinity purification, PMID 14743216; anti tag coimmunoprecipitation, embryonic kidney cell line, PMID 14743216; affinity chromatography technology, PMID 14743216; affinity chromatography technology, PMID 8702708; affinity chromatography technology, PMID 21903422; affinity chromatography technology, PMID 11181075; affinity chromatography technology, PMID 9718306; affinity chromatography technology, PMID 14557256; affinity chromatography technology, PMID 20385093; affinity chromatography technology, PMID 19287455; affinity chromatography technology, PMID 10544141; proximity ligation assay, PMID 25241761
- TRAF2 interacts with TRAF6 (physical association). anti tag coimmunoprecipitation, epithelial cell, ovary, PMID 9718306; affinity chromatography technology, PMID 21903422; affinity chromatography technology, PMID 16260598; two hybrid, PMID 21516116
- TRAF2 interacts with Tab3 (physical association). coimmunoprecipitation, embryonic fibroblast cell line, PMID 19150425
- TRAF2 interacts with Tnfrsf1a (physical association). coimmunoprecipitation, embryonic fibroblast cell line, PMID 19150425
- TRAF2 physically interacts with ALPL (physical interaction). coimmunoprecipitation, kidney cell line, PMID 15208311
- TRAF2 physically interacts with CHUK (physical interaction). coimmunoprecipitation, T cell, T-lymphocyte cell line, PMID 10795740; pull down, PMID 11359906; pull down, PMID 23007157
- TRAF2 physically interacts with CYLD (physical interaction). anti tag coimmunoprecipitation, kidney cell line, PMID 17851586; two hybrid, PMID 12917691; enzymatic study, PMID 12917691
- TRAF2 physically interacts with EDARADD (physical interaction). anti bait coimmunoprecipitation, kidney cell line, PMID 11882293
- TRAF2 physically interacts with MAP3K5 (physical interaction). coimmunoprecipitation, kidney cell line, PMID 17700517; coimmunoprecipitation, endothelial cell, EAhy 926 cell, PMID 15310755; anti tag coimmunoprecipitation, PMID 19805025
- TRAF2 physically interacts with MAP3K7 (physical interaction). anti tag coimmunoprecipitation, kidney cell line, PMID 17384642; anti tag coimmunoprecipitation, kidney cell line, PMID 14633987
- TRAF2 physically interacts with PKN1 (physical interaction). anti tag coimmunoprecipitation, kidney cell line, PMID 14741690; two hybrid, PMID 14741690; gst pull down, epithelial cell, ovary cell line, PMID 14741690; pull down, PMID 14741690
- TRAF2 physically interacts with TAB2 (physical interaction). coimmunoprecipitation, kidney cell line, PMID 14633987
- TRAF2 physically interacts with TNFRSF18 (physical interaction). coimmunoprecipitation, kidney cell line, PMID 15944293; two hybrid, PMID 15944293
- TRAF2 physically interacts with TNFRSF4 (physical interaction). anti tag coimmunoprecipitation, kidney cell line, PMID 15941918; two hybrid, PMID 9418902
- TRAF2 physically interacts with TRAF1 (physical interaction). fluorescent resonance energy transfer, epithelial cell, cervical cancer cell line, PMID 15323523; anti tag coimmunoprecipitation, epithelial cell, ovary, PMID 9718306; coimmunoprecipitation, PMID 8702708; two hybrid, PMID 9500555; pull down, PMID 20385093; fluorescent resonance energy transfer, PMID 15383523; two hybrid, PMID 8069916
- TRAF2 physically interacts with TRAF2 (physical interaction). fluorescent resonance energy transfer, epithelial cell, cervical cancer cell line, PMID 15383523; anti tag coimmunoprecipitation, epithelial cell, ovary, PMID 9718306; x-ray crystallography, PMID 10206649; pull down, PMID 12591926; two hybrid, PMID 16189514; two hybrid, PMID 9020361; enzymatic study, PMID 20577214; x-ray crystallography, PMID 10411888; two hybrid, PMID 8069916
- TRAF2 physically interacts with Tnfrsf12a (physical interaction). two hybrid, PMID 12529173
- TRAF3 physically interacts with TRAF2 (physical interaction). fluorescent resonance energy transfer, epithelial cell, cervical cancer cell line, PMID 15383523; coimmunoprecipitation, B cell, Burkitt lymphoma cell line, PMID 15383523; anti tag coimmunoprecipitation, epithelial cell, ovary, PMID 9718306
- TRIP6 physically interacts with TRAF2 (physical interaction). flag tag coimmunoprecipitation, PMID 15657077
- TRPC4AP physically interacts with TRAF2 (physical interaction). anti tag coimmunoprecipitation, kidney cell line, PMID 14585990; gst pull down, fibroblast, kidney cell line, PMID 14585990
- Ubiquitination reaction involving BIRC2 and TRAF2 (ubiquitination; TRAF2 as enzyme target, BIRC2 as enzyme). ubiquitin binding, PMID 16282325